Causal activity model. Organism: Schizosaccharomyces pombe.

1. DNA clamp loader activity, enabled by Rad17 RFC-like complex (made of rad17, rfc2, rfc3, rfc4, rfc5) [GO_REF:0000111]
   occurs in: nucleus
   part of: mitotic DNA replication checkpoint signaling [GO_REF:0000111]
   is constitutively upstream of step 4 (checkpoint clamp complex molecular adaptor activity) [GO_REF:0000111]

2. chromatin-protein adaptor activity, enabled by rad4 [GO_REF:0000033]
   part of: mitotic DNA replication checkpoint signaling [PMID 7957098, PMID 9268024]
   directly positively regulates (+) step 3 (rad3 protein serine/threonine kinase activity)

3. protein serine/threonine kinase activity, enabled by rad3 [PMID 11313465, PMID 21084840]
   input: rad9
   occurs in: nucleus [GO_REF:0000033]
   part of: mitotic DNA replication checkpoint signaling [PMID 11313465]
   directly positively regulates (+) step 6 (cds1 protein serine/threonine kinase activity) [PMID 11313465, PMID 21084840]; step 5 (mrc1 signaling adaptor activity) [PMID 11313465, PMID 21084840]; step 4 (checkpoint clamp complex molecular adaptor activity) [PMID 11313465, PMID 21084840]

4. molecular adaptor activity, enabled by checkpoint clamp complex (made of hus1, rad1, rad9)
   occurs in: nucleus [PMID 10648611]
   part of: mitotic DNA replication checkpoint signaling [PMID 10648611]

5. signaling adaptor activity, enabled by mrc1 [PMID 15173168]
   occurs in: nucleus [PMID 11715017, PMID 16823372]
   part of: mitotic DNA replication checkpoint signaling [PMID 11715016, PMID 11715017, PMID 14585996, PMID 16618806]
   directly positively regulates (+) step 6 (cds1 protein serine/threonine kinase activity) [PMID 15173168]

6. protein serine/threonine kinase activity, enabled by cds1 [PMID 11313465]
   occurs in: nucleus [PMID 16823372, PMID 24478943]
   part of: mitotic DNA replication checkpoint signaling [PMID 11313465]
   directly negatively regulates (-) step 9 (cdc25 protein tyrosine phosphatase activity) [PMID 11313465]; step 8 (mus81 crossover junction DNA endonuclease activity) [PMID 11313465]; step 7 (dfp1 protein serine/threonine kinase activator activity) [PMID 11313465]
   directly positively regulates (+) step 10 (wee1 protein serine/threonine kinase activity) [PMID 11313465]

7. protein serine/threonine kinase activator activity, enabled by dfp1 [PMID 10409743, PMID 10411894]
   occurs in: nucleus [PMID 10409743, PMID 16823372]
   part of: positive regulation of DNA replication initiation [PMID 10409743, PMID 18799612]

8. crossover junction DNA endonuclease activity, enabled by mus81 [PMID 11719193, PMID 11741546]
   occurs in: nuclear replication fork [PMID 17363897]
   part of: double-strand break repair [PMID 11719193]

9. protein tyrosine phosphatase activity, enabled by cdc25 [GO_REF:0000002]
   occurs in: nucleus [PMID 18272791]
   part of: mitotic DNA replication checkpoint signaling [PMID 9774107]

10. protein serine/threonine kinase activity, enabled by wee1 [PMID 1372994]
   occurs in: nucleus [PMID 19474789]
   part of: mitotic DNA replication checkpoint signaling [PMID 11313465]

Gene products: cdc25, cds1, dfp1, hus1, mrc1, mus81, rad1, rad17, rad3, rad4, rad9, rfc2, rfc3, rfc4, rfc5, wee1

Model: DNA replication checkpoint signaling (GO:0000076) (partial)